Organism: Homo sapiens
Source: CollecTRI2
Regulator class: DNA-binding transcription factor
Content: signed links from curated resources and from text mining of abstracts (ExTRI2); counts in brackets are statements of an increase or a decrease

Repressed targets (1):
- SOX9 (SRY-box transcription factor 9): ExTRI2; PMID 27634221

Targets with no sign in the literature, given a positive sign by the database's default rules (1):
- COL2A1 (collagen type II alpha 1 chain): ExTRI2; PMID 27634221

Regulator: ZNF606 (zinc finger protein 606)
